Invertase 5 (SUC5, UniProt P10597); also called Beta-fructofuranosidase 5, Saccharase, Fragment

Organism: Saccharomyces cerevisiae S288C
EC: 3.2.1.26
Location: Cytoplasmic
General function: Involved in hydrolase activity, hydrolyzing O-glycosyl compounds
Specific function: Hydrolysis of terminal non-reducing beta-D- fructofuranoside residues in beta-D-fructofuranosides

Metabolites:
D-Glucose; D-Fructose; water; Sucrose

Gene Ontology:
Function: catalytic activity; hydrolase activity; hydrolase activity, acting on glycosyl bonds; hydrolase activity, hydrolyzing O-glycosyl compounds
Process: metabolic process; primary metabolic process; carbohydrate metabolic process

References:
PMID 2835632